Reaction: a linoleate-containing triacyl-sn-glycerol + H2O = a 1,2-diacyl-sn-glycerol + a fatty acid
Not balanced or not checked.
Compounds:
- a linoleate-containing triacyl-sn-glycerol (MNXM732990; metacycM:Linoleate-containing-TGs), C6H5O6*3, charge 0, SMILES [*]C(=O)OCC(COC([*])=O)OC([*])=O
- H2O (WATER; mnx:WATER), H2O, charge 0, SMILES [H]O[H]
- a 1,2-diacyl-sn-glycerol (MNXM738562; metacycM:DIACYLGLYCEROL), C5H6O5*2, charge 0, SMILES [*]C(=O)OC[C@H](CO)OC([*])=O
- a fatty acid (MNXM739618; metacycM:Fatty-Acids), CO2*, charge -1, SMILES [*]C(=O)[O-]

The same reaction in each source database:
- MetaCyc: a triacyl-sn-glycerol + H2O => a 1,2-diacyl-sn-glycerol + a fatty acid + H+

Names: triacylglycerol lipase; lipoprotein lipase
EC numbers: 3.1.1.3 (triacylglycerol lipase); 3.1.1.34 (lipoprotein lipase)
Source identifiers: MetaCyc TRIACYLGLYCEROL-LIPASE-RXN
MetaNetX MNXR124068
